# ATF2
Type: protein
Organism: Homo sapiens
Identifier: P15336
Protein name: Cyclic AMP-dependent transcription factor ATF-2

Targets:
- ATF2 up-regulates Proliferation (phenotype) (indirect). PMID 22685333
- ATF2 increases the expression of FGF21 by transcriptional regulation (indirect). PMID 25055037
- ATF2 increases the expression of GCH1 by transcriptional regulation (indirect). PMID 16149046
- ATF2 up-regulates IL6 by transcriptional regulation (indirect). PMID 20086235
- ATF2 increases the expression of PLAT by transcriptional regulation (indirect). PMID 8647095
- ATF2 increases the expression of POLB by transcriptional regulation (indirect). PMID 10518804
- ATF2 increases the expression of ST3GAL5 by transcriptional regulation (indirect). PMID 21699754
- ATF2 increases the expression of YTHDC2 by transcriptional regulation. PMID 24269672
- ATF2 represses the expression of SIRT4 by transcriptional regulation. PMID 33861966